A compound

Properties
Formula: C10H14O2
Exact mass: 166.0994
Mol weight: 166.22

Classification
Phytochemical compounds > Terpenoids > Monoterpenoids (C10) > Cyclic monoterpenes

The compound described above: Rotundifolone
KEGG compound C09896
Also called: Lippione

Cross-references
CAS: 3564-96-3
PubChem: 12082
ChEBI: 8900
KNApSAcK: C00003058
J-GLOBAL: J16.191H
